Organism: Escherichia coli (strain UTI89 / UPEC)

Sub-pathway: CoA from (R)-pantothenate
Step 1 of 5: Pantothenate kinase, gene coaA (UTI89_C3802), UniProt Q1R5X9, EC 2.7.1.33
  (R)-pantothenate + ATP = (R)-4'-phosphopantothenate + ADP + H(+) [RHEA:16373]
  Location: Cytoplasm
  Evidence for the pathway: by sequence model
Step 4 of 5: Phosphopantetheine adenylyltransferase, gene coaD (UTI89_C4177), UniProt Q1R4V9, EC 2.7.7.3
  (R)-4'-phosphopantetheine + ATP + H(+) = 3'-dephospho-CoA + diphosphate [RHEA:19801]
  Cofactors: Mg(2+)
  Location: Cytoplasm
  Function: Reversibly transfers an adenylyl group from ATP to 4'-phosphopantetheine, yielding dephospho-CoA (dPCoA) and pyrophosphate.
  Evidence for the pathway: by sequence model

Pathway: coenzyme A biosynthesis (cofactor biosynthesis) in Escherichia coli (strain UTI89 / UPEC).
